Pathway figure: Identification and Characterization of Multiple Myeloma Stem Cell-Like Cells
Paper: Identification and Characterization of Multiple Myeloma Stem Cell-Like Cells. Wancheng Guo, et al. Cancers (Basel). 2021 Jul;13(14):3523. PMC8306148, F1
Automatic matches of the figure's words to Homo sapiens gene names (unchecked): LGR4, GSK3B, APC, PDK1, TSC2, TAC1, BCL9, RHEB, PYGO1, GLI1, MTOR, KIF7, SUFU, GLI2, GLI3, SHH, DISP1, SMO
Automatic matches of the figure's words to Mus musculus gene names (unchecked): Lgr4, Gsk3b, Apc, Pdk1, Tsc2, Tac1, Bcl9, Rheb, Pygo1, Gli1, Mtor, Kif7, Sufu, Gli2, Gli3, Disp1, Smo

Caption: Known pathways related to stemness in MM. Dsh, disheveled protein; APC, adenomatous polyposis coli; β-ctnn, β-catenin; PI3K, phosphatidylinositol-3-kinase; DISP1, dispatched 1; SHH, sonic hedgehog; PTCH1, patched1; ADAM, a disintegrin and metalloprotease; NICD, Notch1 intracellular domain; RBP-Jk, recombination signal-binding protein-Jkappa; MAML, mastermind-like family members. This image describes the common pathways related to stemness and corresponding targets in MM cells. The Wnt, Notch, and hedgehog pathways can regulate MM cells at the transcription level, and PI3K at the translation level, and all of them are involved in the regulation of cell growth, survival, and drug resistance. In the Wnt pathway, GSK3 β protein expression was upregulated, and Wnt activation was inhibited on condition of PCDH10 gene overexpression. Drugs such as piceatannol, bc2059, imaquinone, and ethyl monoquinone can downregulate β-ctnn protein and inhibit Wnt pathway. R-spondings can act on lgr4 and promote Wnt pathway activation. In Hedgehog pathway, Shh and Gli1 can regulate bcl-2. In the Notch pathway, sahn1 can bind to the intracellular domain ICN of Notch and affect the recruitment of MMAL. GSI (an enzyme inhibitor) can act on γ-secretase and cause MM cell toxicity. In the PI3K/Akt/mTOR pathway, buparlisib can act on P110, while nvp-bez235 (imidazoloquinoline derivative) can bind to the ATP binding slit of PI3K and mTOR kinases and inhibit this pathway. These are the drug targets that have been studied.
